ATG23 (SGD:S000004423)
Organism: Saccharomyces cerevisiae S288C
Type: Gene Ontology causal activity model

Annotated activities:
- ATG23 acts in positive regulation of macroautophagy [mutant phenotype: PMID 14734026]
- ATG23 acts in protein localization to phagophore assembly site [mutant phenotype: PMID 17135291]
- ATG23 acts in nucleophagy [mutant phenotype: PMID 22768199]
- ATG23 has transmembrane transporter binding; causally upstream of or within, negative effect (-) membrane fusion (part of Golgi vesicle transport); occurs in transport vesicle membrane [direct assay, mutant phenotype, physical interaction: PMID 42477132]
- ATG23 has vesicle membrane tethering activity; part of cytoplasm to vacuole targeting by the Cvt pathway [direct assay, mutant phenotype: PMID 14504273, PMID 35867625]
Other statements:
- ATG23 (located in phagophore assembly site) [direct assay: PMID 14504273]
- ATG23 (located in phagophore assembly site) [direct assay: PMID 18497569]